One subsystem of iYS1720, a genome-scale metabolic model of Salmonella pan-reactome: 21 reactions and 26 genes.

reaction | equation | compartment | EC | gene rule | PMID
3-deoxy-D-arabino-heptulosonate 7-phosphate synthetase | D-Erythrose 4-phosphate + H2O + Phosphoenolpyruvate => 2-Dehydro-3-deoxy-D-arabino-heptonate 7-phosphate + Phosphate | cytosol | 2.5.1.54 | AroF [STM2670] or AroG [STM0760] or AroH [STM1347] | -
3-dehydroquinate synthase | 2-Dehydro-3-deoxy-D-arabino-heptonate 7-phosphate => 3-Dehydroquinate + Phosphate | cytosol | 4.2.3.4 | AroB [STM3486] | -
3-dehydroquinate dehydratase, irreversible | 3-Dehydroquinate <=> 3-Dehydroshikimate + H2O | cytosol | 4.2.1.10 | AroD [STM1358] or P24670 | -
Shikimate dehydrogenase | 3-Dehydroshikimate + H+ + NADPH <=> NADP+ + Shikimate | cytosol | 1.1.1.25, 1.1.1.282 | YdiB [STM1359] or AroE [STM3401] or None [STM3859] | -
Shikimate kinase | ATP + Shikimate => ADP + H+ + Shikimate 5-phosphate | cytosol | 2.7.1.71 | AroK [STM3487] or AroL [STM0388] | -
3-phosphoshikimate 1-carboxyvinyltransferase | Phosphoenolpyruvate + Shikimate 5-phosphate <=> 5-O-(1-Carboxyvinyl)-3-phosphoshikimate + Phosphate | cytosol | 2.5.1.19 | AroA [STM0978] | -
Chorismate synthase | 5-O-(1-Carboxyvinyl)-3-phosphoshikimate => Chorismate + Phosphate | cytosol | 4.2.3.5 | AroC [STM2384] | -
Chorismate mutase | Chorismate => Prephenate | cytosol | 5.4.99.5 | PheA [STM2667] or TyrA [STM2669] or None [STM1269] | -
Prephenate dehydrogenase | NAD+ + Prephenate => 3-(4-Hydroxyphenyl)pyruvate + CO2 + NADH | cytosol | 1.3.1.12 | TyrA [STM2669] | -
Tyrosine transaminase | 2-Oxoglutarate + L-Tyrosine <=> 3-(4-Hydroxyphenyl)pyruvate + L-Glutamate | cytosol | 2.6.1.57, 2.6.1.5, 2.6.1.9, 2.6.1.1 | TyrB [STM4248] or AspC [STM0998] | -
Phenylalanine transaminase | 2-Oxoglutarate + L-Phenylalanine <=> L-Glutamate + Phenylpyruvate | cytosol | 2.6.1.57, 2.6.1.5, 2.6.1.9, 2.6.1.1 | IlvE [STM3903] or AspC [STM0998] or TyrB [STM4248] | -
Prephenate dehydratase | H+ + Prephenate => CO2 + H2O + Phenylpyruvate | cytosol | 4.2.1.91, 4.2.1.51 | PheA [STM2667] | -
Anthranilate synthase | Chorismate + L-Glutamine => Anthranilate + L-Glutamate + H+ + Pyruvate | cytosol | 4.1.3.27 | (TrpD [STM1724] and TrpE [STM1723]) or P00905 | -
Acetyl-CoA:anthranilate acetyltransferase | Acetyl-CoA + Anthranilate => N-Acetylanthranilate + CoA | cytosol | - | NhoA [STM1582] | -
Anthranilate phosphoribosyltransferase | Anthranilate + 5-Phospho-alpha-D-ribose 1-diphosphate => Diphosphate + N-(5-Phospho-D-ribosyl)anthranilate | cytosol | 2.4.2.18 | TrpD [STM1724] or P00905 | -
Phosphoribosylanthranilate isomerase (irreversible) | N-(5-Phospho-D-ribosyl)anthranilate => 1-(2-Carboxyphenylamino)-1-deoxy-D-ribulose 5-phosphate | cytosol | 5.3.1.24 | TrpC [STM1725] | -
Indole-3-glycerol-phosphate synthase | 1-(2-Carboxyphenylamino)-1-deoxy-D-ribulose 5-phosphate + H+ => C'-(3-Indolyl)-glycerol 3-phosphate + CO2 + H2O | cytosol | 4.1.1.48 | TrpC [STM1725] | -
Tryptophan synthase (indoleglycerol phosphate) | C'-(3-Indolyl)-glycerol 3-phosphate + L-Serine => Glyceraldehyde 3-phosphate + H2O + L-Tryptophan | cytosol | 4.2.1.20 | TrpA [STM1727] and TrpB [STM1726] | -
Tryptophan synthase (indoleglycerol phosphate) | C'-(3-Indolyl)-glycerol 3-phosphate => Glyceraldehyde 3-phosphate + Indole | cytosol | 4.1.2.8, 4.2.1.20 | TrpA [STM1727] and TrpB [STM1726] | -
Tryptophan synthase (indole) | Indole + L-Serine => H2O + L-Tryptophan | cytosol | 4.2.1.122, 4.2.1.20 | TrpA [STM1727] and TrpB [STM1726] | -
Phospho-L-tyrosine phosphatase (periplasmic) | H2O + Phosphotyrosine => Phosphate + L-Tyrosine | periplasm | - | AphA [STM4249] | -

Subsystem: Tyrosine Tryptophan and Phenylalanine Metabolism